YLPM1: innate immunity interactions
Curated in InnateDB. Organism: Homo sapiens.

YLPM1 interacts with CACNA1A (physical association). affinity chromatography technology, PMID 21078624; pull down, epithelial cell, embryonic kidney cell line, PMID 21078624